Organism: Saccharomyces cerevisiae S288C
Assembly: Heterodimer

Components:
1. DBF2 (Cell cycle protein kinase DBF2, UniProt P22204), 1 copy
2. MOB1 (DBF2 kinase activator protein MOB1, UniProt P40484), 1 copy

EC: 2.7.11.1
Rhea reactions: RHEA:46608, RHEA:17989
PDB structures: 5ncn
Evidence: biological system reconstruction evidence based on inference from background scientific knowledge used in manual assertion (ECO:0005547)
References: PMID 22573892, PMID 9528782

Complex: DBF2-MOB1 protein kinase complex
Complex Portal accession: CPX-1683
Also called: DBF2-MOB1

Serine/threonine proein kinase complex with a role in exit from mitosis during the cell cycle. Once activated, the complex translocates to the nucleus where it phosphorylates an unknown protein to dislodge CDC14 (Q00684) from NET1 (P47035), resulting in diffusion of CDC14 throughout the nucleus. Phosphorylates CDC14 on several sites that flank the C-terminal nuclear localization signal (NLS) sequences, thereby inhibiting the NLS. Because of this, phosphorylated CDC14 molecules that escape to the cytoplasm cannot efficiently return to the nucleus and dephosphorylate substrates such as CDH1 (P53197) and SWI5 (P08153). Phosphorylates chitin synthase CHS2 (P14180) to regulate cytokinesis.

Gene Ontology: protein serine/threonine kinase activity (GO:0004674); Sid2-Mob1 complex (GO:0034973); regulation of cytokinesis (GO:0032465); exit from mitosis (GO:0010458)